Target: H2AP
Organism: Homo sapiens
Identifier: O75409
Protein name: Huntingtin-interacting protein M

Regulation collected from pathway and interaction resources:
- Binding partners, no direction known: CENPH [HINT, HuRI, IntAct; PMID 33961781, 32296183]; CEP44 [HuRI, IntAct; PMID 25416956, 32296183]; HTT [HINT, HPRD, IntAct; PMID 9700202, 23275563, 32814053]; MYOG [HuRI, IntAct; PMID 25416956, 32296183]; SIX1 [HINT, HuRI, IntAct; PMID 33961781, 32296183]

Intercellular roles and location: intracellular